Reaction: NADH (MNXM10) + H(+) (MNXM1) + bisphenol A (MNXM2643) + O2 (MNXM735438) = 1,2-bis(4-hydroxyphenyl)propan-2-ol (MNXM6572) + NAD(+) (MNXM8) + H2O (WATER)
Mass and charge balanced.
Compounds:
- NADH (MNXM10; chebi:57945), C21H27N7O14P2, charge -2, SMILES NC(=O)C1=CN([C@@H]2O[C@H](COP(=O)([O-])OP(=O)([O-])OC[C@H]3O[C@@H](N4C=NC5=C4N=CN=C5N)[C@H](O)[C@@H]3O)[C@@H](O)[C@H]2O)C=CC1
- H(+) (MNXM1; mnx:PROTON), H, charge 1, SMILES [H+]
- bisphenol A (MNXM2643; chebi:33216), C15H16O2, charge 0, SMILES CC(C)(C1=CC=C(O)C=C1)C1=CC=C(O)C=C1
- O2 (MNXM735438; chebi:15379), O2, charge 0, SMILES O=O
- 1,2-bis(4-hydroxyphenyl)propan-2-ol (MNXM6572; chebi:31035), C15H16O3, charge 0, SMILES CC(O)(CC1=CC=C(O)C=C1)C1=CC=C(O)C=C1
- NAD(+) (MNXM8; chebi:57540), C21H26N7O14P2, charge -1, SMILES NC(=O)C1=CC=C[N+]([C@@H]2O[C@H](COP(=O)([O-])OP(=O)([O-])OC[C@H]3O[C@@H](N4C=NC5=C4N=CN=C5N)[C@H](O)[C@@H]3O)[C@@H](O)[C@H]2O)=C1
- H2O (WATER; mnx:WATER), H2O, charge 0, SMILES [H]O[H]

The same reaction in each source database:
- KEGG: Bisphenol A + NADH + H+ + Oxygen <=> 1,2-Bis(4-hydroxyphenyl)-2-propanol + NAD+ + H2O
- ModelSEED: NADH + O2 + H+ + Bisphenol A = H2O + NAD + 1,2-Bis(4-hydroxyphenyl)-2-propanol

Names: R06883
EC numbers: 1.14.-.-
Source identifiers: KEGG R06883, ModelSEED rxn04692
MetaNetX MNXR110611
